EPB41L5: pathway-derived functional interactions
Reactome functional interaction network. Organism: Homo sapiens.

EPB41L5 is functionally linked, without direction, to [same complex, shared input] CASK, NLGN1, NLGN2, NLGN3, NLGN4X, NLGN4Y, NRXN1, NRXN2, NRXN3.